SynGO synapse annotation of Igsf8
GO-CAM causal activity model. Organism: Mus musculus.
Rationale: Figure 4d. Validation of IgSF8 knockout specificity. Figure 6. Loss of IgSF8 impairs spontaneous synaptic transmission in CA3 neurons. Figure 7. Reduced feedforward inhibition and increased excitability of CA3 neurons in IgSF8 cKO.. Experimental description: "Hippocampal neurons were cultured from E18 Igsf8 cKO mice."

Annotated activities:
1. activity of Igsf8 [knockout, patch-clamp recording: PMID 33057002]
   part of: modulation of chemical synaptic transmission [PMID 33057002]

Gene products: Igsf8